Proposed mechanisms of FGFRL1-directed signaling via SHP-1
Fibroblast Growth Factor Receptor Like-1 (FGFRL1) Interacts with SHP-1 Phosphatase at Insulin Secretory Granules and Induces Beta-cell ERK1/2 Protein Activation. Pamuditha N. Silva, et al. J Biol Chem. 2013 Jun 14;288(24):17859-17870. PMC3682584, F9

Proposed mechanisms of FGFRL1-directed signaling via SHP-1. Canonical FGF receptors (i.e. FGFR1) activate downstream MAPK signaling events via ligand-induced receptor dimerization and trans-autophosphorylation. Conversely, association of SHP-1 with FGFRL1 at insulin secretory granules may localize the phosphatase, enabling up-regulation of the MAPK pathway (i.e. enhanced ERK1/2 phosphorylation). Alternatively, FGFRL1 at the plasma membrane may bind extracellular FGF ligand to elevate ERK1/2 phosphorylation by means of a MEK-independent signaling cascade.

Possible Homo sapiens genes, matched automatically to the figure's text: FGF18, FGF16, FGF19, MAPK3, FGF23, FGF21, FGF7, MAPK10, FGF8, FGF17, FGF6, MAPK8, FGF20, FGF22, PTPN6, MAPK1, MAPK9, MAPK13, FGF12, FGF13, FGF14, FGF4, FGF5, MAPK11, MAP2K2, FGF1, FGF10, MAPK12, FGFRL1, SGCG, MAPK14, FGF11, MAP2K1, FGF3, FGFR1, FGF2, FGF9
